Causal activity model. Organism: Mus musculus.

1. cysteine desulfurase activity, enabled by Nfs1 [sequence orthology: PMID 23593335]
   occurs in: cytosol [PMID 23593335]
   part of: molybdopterin cofactor biosynthetic process [PMID 23593335]
   directly positively regulates (+) step 2 (Mocs3 sulfurtransferase activity)
2. sulfurtransferase activity, enabled by Mocs3 [sequence orthology: PMID 23593335]
   occurs in: cytosol [PMID 23593335]
   part of: molybdopterin cofactor biosynthetic process [PMID 23593335]
   directly positively regulates (+) step 5 (Mocs2 molybdopterin synthase activity)
3. S-adenosyl-L-methionine binding, enabled by Mocs1 [mutant phenotype: PMID 17236133]
   occurs in: mitochondrial matrix [PMID 31996372]
   output: precursor Z(1-)
   part of: molybdopterin cofactor biosynthetic process [PMID 17236133]
4. transmembrane transporter activity
   input: precursor Z(1-)
   occurs in: mitochondrial matrix
   provides input for step 5 (Mocs2 molybdopterin synthase activity)
5. molybdopterin synthase activity, enabled by Mocs2 [sequence orthology: PMID 12732628]
   occurs in: cytosol [PMID 15073332]
   part of: molybdopterin cofactor biosynthetic process [PMID 27138983]
   provides input for step 6 (Gphn molybdopterin molybdotransferase activity)
6. molybdopterin molybdotransferase activity, enabled by Gphn [mutant phenotype: PMID 18411266]
   occurs in: cytosol [PMID 18411266]
   part of: molybdopterin cofactor biosynthetic process [PMID 12565882, PMID 18411266]
   provides input for step 7 (Mocos molybdenum cofactor sulfurtransferase activity)
7. molybdenum cofactor sulfurtransferase activity, enabled by Mocos [sequence orthology: PMID 11302742]
   occurs in: cytosol
   part of: molybdopterin cofactor biosynthetic process [PMID 35372998]

Gene products: Gphn, Mocos, Mocs1, Mocs2, Mocs3, Nfs1

Model: Molybdopterin Cofactor Biosynthetic Process 1 (Mouse)